MNXR200880: reaction in the MetaNetX namespace

Reaction: 1'-[1-acyl-2-(9-hydroxy-(10E,12Z)-octadecadienoyl)-sn-glycero-3-phospho]-3'-[1,2-diacyl-sn-glycero-3-phospho]-glycerol (MNXM1133662) + H2O (WATER) = 9-hydroxy-(10E,12Z)-octadecadienoate (MNXM1364489) + H(+) (MNXM1) + 1'-[1,2-diacyl-sn-glycero-3-phospho],3'-[1-acyl-sn-glycero-3-phospho]-glycerol (MNXM733508)
Mass and charge balanced.
Compounds:
- 1'-[1-acyl-2-(9-hydroxy-(10E,12Z)-octadecadienoyl)-sn-glycero-3-phospho]-3'-[1,2-diacyl-sn-glycero-3-phospho]-glycerol (MNXM1133662; chebi:167908), C30H47O18P2*3, charge -2, SMILES [*]C(=O)OC[C@H](COP(=O)([O-])OCC(O)COP(=O)([O-])OC[C@@H](COC([*])=O)OC(=O)CCCCCCCC(O)/C=C/C=C\CCCCC)OC([*])=O
- H2O (WATER; mnx:WATER), H2O, charge 0, SMILES [H]O[H]
- 9-hydroxy-(10E,12Z)-octadecadienoate (MNXM1364489; chebi:133820), C18H31O3, charge -1, SMILES CCCCC/C=C\C=C\C(O)CCCCCCCC(=O)[O-]
- H(+) (MNXM1; mnx:PROTON), H, charge 1, SMILES [H+]
- 1'-[1,2-diacyl-sn-glycero-3-phospho],3'-[1-acyl-sn-glycero-3-phospho]-glycerol (MNXM733508; chebi:64743), C12H17O16P2*3, charge -2, SMILES [*]C(=O)OC[C@@H](O)COP(=O)([O-])OCC(O)COP(=O)([O-])OC[C@@H](COC([*])=O)OC([*])=O

The same reaction in each source database:
- Rhea 67272: 1'-[1-acyl-2-(9-hydroxy-(10E,12Z)-octadecadienoyl)-sn-glycero-3-phospho]-3'-[1,2-diacyl-sn-glycero-3-phospho]-glycerol + H2O = 9-hydroxy-(10E,12Z)-octadecadienoate + 1'-[1,2-diacyl-sn-glycero-3-phospho],3'-[1-acyl-sn-glycero-3-phospho]-glycerol + H(+)
